Possible Homo sapiens genes, matched automatically to the figure's text: ERN1, MAP3K5, TRAF2, TANK, MAPK8, MAPK9, MAPK10, XBP1, XBP1P1

Caption: Different outputs of IRE1α activation depending on ER stress duration and type of affected cell: In non-cancerous cells, mild ER stress induces cytoprotective response via splicing of XBP1 mRNA, whilst chronic ER stress switches IRE1α activity rather toward induction of TRAF2/ASK1/JNK pro-apoptotic pathway. Cancer cells which exhibit chronic ER stress conditions due to their specific microenvironment are able to omit UPR-induced cell death. The intensity of IRE1α-dependent XBP1 splicing in these cells is significantly increased.
Paper: IRE1α Inhibitors as a Promising Therapeutic Strategy in Blood Malignancies. Wojciech Wiese, et al. Cancers (Basel). 2022 May;14(10):2526. PMC9139960, F1
Pathway figure: IRE1A Inhibitors as a Promising Therapeutic Strategy in Blood Malignancies
